A KEGG ortholog group

Functional classification:
KEGG Orthology (KO) > Brite Hierarchies > Protein families: genetic information processing > Transcription factors
Transcription factors > Eukaryotic type > Helix-turn-helix > Fork head/winged helix cell cycle-controlling factors, E2F

The ortholog described above: transcription factor E2F7/8
KEGG ortholog K09391
Symbol: E2F7_8

Genes in model organisms:
Homo sapiens (human): E2F7, E2F8
Mus musculus (house mouse): E2f8, E2f7
Rattus norvegicus (rat): E2f8, E2f7
Danio rerio (zebrafish): e2f8, e2f7

References:
Chen HZ et al. Canonical and atypical E2Fs regulate the mammalian endocycle. Nat Cell Biol 14:1192-202 (2012) doi:10.1038/ncb2595
